Carnitine O-palmitoyltransferase 2, mitochondrial (CPT2, UniProt P23786)

Organism: Homo sapiens
EC: 2.3.1.21

Reactions catalysed:
Palmityl-CoA + L-Carnitine <=> L-Palmitoylcarnitine + Coenzyme A
4,8-Dimethylnonanoyl-CoA + L-Carnitine <=> 4,8 Dimethylnonanoyl carnitine + Coenzyme A
Dodecanoic acid + Coenzyme A => Lauroyl-CoA + L-Carnitine
Stearoyl-CoA + L-Carnitine <=> Stearoylcarnitine + Coenzyme A

Reactions it takes part in:
 => Hydroxymethylglutaryl-CoA synthase, mitochondrial + NADP-dependent malic enzyme + Cholesterol 7-alpha-monooxygenase + 7-alpha-hydroxycholest-4-en-3-one 12-alpha-hydroxylase + Sterol 26-hydroxylase, mitochondrial + Lipoprotein lipase + Long-chain-fatty-acid--CoA ligase 1 + Peroxisomal bifunctional enzyme + Cytochrome P450 4A11 + Non-specific lipid-transfer protein + Peroxisomal acyl-coenzyme A oxidase 2 + Carnitine O-palmitoyltransferase 2, mitochondrial + Long-chain specific acyl-CoA dehydrogenase, mitochondrial + Medium-chain specific acyl-CoA dehydrogenase, mitochondrial